# Sipavibart (INN)
KEGG drug D12974
Also called: Sipavibart (genetical recombination) (JAN); Kavigale (TN)

Properties
Formula: C6430H9880N1704O2022S40
Exact mass: 144599.1496
Mol weight: 144688.12
Type: Peptide Monoclonal antibody
Sequence: (Heavy chain) EVQLVESGGG LVQPGRSLRL SCAASGFPFD DYAIHWVRLA PGKGLEWVSS ISWDSGSIGY ADSVKGRFTI SRDNAKNSLY LQMNSLRAED TALYYCAKGA FPGYSSGWYY GLEVWGQGTT VTVSSASTKG PSVFPLAPSS KSTSGGTAAL GCLVKDYFPE PVTVSWNSGA LTSGVHTFPA VLQSSGLYSL SSVVTVPSSS LGTQTYICNV NHKPSNTKVD KRVEPKSCDK THTCPPCPAP EFEGGPSVFL FPPKPKDTLY ITREPEVTCV VVDVSHEDPE VKFNWYVDGV EVHNAKTKPR EEQYNSTYRV VSVLTVLHQD WLNGKEYKCK VSNKALPASI EKTISKAKGQ PREPQVYTLP PSREEMTKNQ VSLTCLVKGF YPSDIAVEWE SNGQPENNYK TTPPVLDSDG SFFLYSKLTV DKSRWQQGNV FSCSVMHEAL HNHYTQKSLS LSPGK (Light chain) QSVVTQPPSA SGSLGQSVTI SCTGTSSDVG GYNYVSWYQQ HPGKAPKLMI FEVSKRPSGV PDRFSGSKSG NTASLTVSGL QAEDEADYYC SSYAGNKGVF GGGTKLTVLG QPKAAPSVTL FPPSSEELQA NKATLVCLIS DFYPGAVTVA WKADSSPVKA GVETTTPSKQ SNNKYAASSY LSLTPEQWKS HRSYSCQVTH EGSTVEKTVA PTECS (Disulfide bridge: H22-H96, H152-H208, H228-L214, H234-H'234, H237-H'237, H269-H329, H375-H433, H'22-H'96, H'152-H'208, H'228-L'214, H'269-H'329, H'375-H'433, L22-L90, L137-L196, L'22-L'90, L'137-L'196)

Efficacy
Antiviral

Targets
SARS-CoV-2 spike glycoprotein

Pathways of the targets
Viral genome structure (ko03230)
Virion - Coronavirus (ko03262)
Coronavirus disease - COVID-19 (ko05171)

Class
Antiviral
DG03174  Anti-SARS-CoV-2 agent

Classification
Anatomical Therapeutic Chemical (ATC) classification > J ANTIINFECTIVES FOR SYSTEMIC USE > J06 IMMUNE SERA AND IMMUNOGLOBULINS > J06B IMMUNOGLOBULINS > J06BD Antiviral monoclonal antibodies > J06BD09 Sipavibart
Therapeutic category of drugs in Japan > 6  Agents against pathologic organisms and parasites > 62  Chemotherapeutics > 625  Antivirals > 6250  Antivirals
Drug groups > Antiviral > DG03174  Anti-SARS-CoV-2 agent
Antimicrobials > Antivirals > Entry, fusion or uncoating inhibitor > Coronavirus spike protein
New drug approvals in Europe [br08329.html] > European public assessment reports (EPAR) authorised medicine
New drug approvals in Japan [br08318.html] > Drugs with new active ingredients
New drug approvals in the USA, Europe and Japan [br08328.html] > Approval dates by FDA, EMA and PMDA

Comment
Treatment of severe acute respiratory syndrome (SARS) and COVID-19
Therapeutic category: 6250
ATC code: J06BD09
Product: D12974<JP>

Cross-references
CAS: 2768288-97-5
PubChem: 504099490
